XMP biosynthesis via salvage pathway in Acinetobacter baylyi (strain ATCC 33305 / BD413 / ADP1)

Class: Purine metabolism

Sub-pathway: XMP from xanthine
Step 1 of 1: Xanthine phosphoribosyltransferase, gene xpt (ACIAD3164), UniProt Q6F7W2, EC 2.4.2.22
  XMP + diphosphate = xanthine + 5-phospho-alpha-D-ribose 1-diphosphate [RHEA:10800]
  Location: Cytoplasm
  Function: Converts the preformed base xanthine, a product of nucleic acid breakdown, to xanthosine 5'-monophosphate (XMP), so it can be reused for RNA or DNA synthesis.
  Evidence for the pathway: by sequence model
